2-amino-1-methyl-6-phenylimidazo(4,5-b)pyridine
Mus musculus, Comparative Toxicogenomics Database, MeSH C049584

2-amino-1-methyl-6-phenylimidazo(4,5-b)pyridine results in increased expression of protein:
- Ccnd1, Ctnnb1, Myc, Nos2, Ptgs2 (PMID 21081470)
- App, Bace1, Dlg4, Slc17a7 (PMID 32169473)
- Dnmt1 (PMID 22581815)
- Orm1 (PMID 20025956)

2-amino-1-methyl-6-phenylimidazo(4,5-b)pyridine results in decreased expression of protein:
- Cdh1, Gstp1, Pten, Trp63 (PMID 22581815)

2-amino-1-methyl-6-phenylimidazo(4,5-b)pyridine results in increased expression of protein modified form:
- App, Mapt (PMID 32169473)

2-amino-1-methyl-6-phenylimidazo(4,5-b)pyridine binds to protein:
- Alb (PMID 8921513)

2-amino-1-methyl-6-phenylimidazo(4,5-b)pyridine results in increased mutagenesis of gene:
- Apc (PMID 11420398)

2-amino-1-methyl-6-phenylimidazo(4,5-b)pyridine results in increased mutagenesis of:
- B4galnt2 (PMID 9202738)

2-amino-1-methyl-6-phenylimidazo(4,5-b)pyridine results in decreased expression of mRNA:
- Il2 (PMID 16168555)

2-amino-1-methyl-6-phenylimidazo(4,5-b)pyridine results in decreased secretion of protein:
- Il2 (PMID 16168555)

2-amino-1-methyl-6-phenylimidazo(4,5-b)pyridine results in decreased stability of mRNA:
- Tnf (PMID 18845389)

Interactions in context:
- ABCB1A protein affects the metabolism of 2-amino-1-methyl-6-phenylimidazo(4,5-b)pyridine (PMID 30701287)
- [ABCB1A protein affects the metabolism of 2-amino-1-methyl-6-phenylimidazo(4,5-b)pyridine] which results in increased abundance of 2-hydroxyamino-1-methyl-6-phenylimidazo(4,5-b)pyridine (PMID 30701287)
- ABCB1A protein affects the susceptibility to [Dextran Sulfate co-treated with 2-amino-1-methyl-6-phenylimidazo(4,5-b)pyridine] (PMID 30701287)
- ABCB1A protein affects the transport of 2-amino-1-methyl-6-phenylimidazo(4,5-b)pyridine (PMID 18322075)
- ABCB1B protein affects the metabolism of 2-amino-1-methyl-6-phenylimidazo(4,5-b)pyridine (PMID 30701287)
- [ABCB1B protein affects the metabolism of 2-amino-1-methyl-6-phenylimidazo(4,5-b)pyridine] which results in increased abundance of 2-hydroxyamino-1-methyl-6-phenylimidazo(4,5-b)pyridine (PMID 30701287)
- ABCB1B protein affects the susceptibility to [Dextran Sulfate co-treated with 2-amino-1-methyl-6-phenylimidazo(4,5-b)pyridine] (PMID 30701287)
- ABCC2 protein affects the metabolism of 2-amino-1-methyl-6-phenylimidazo(4,5-b)pyridine (PMID 30701287)
- [ABCC2 protein affects the metabolism of 2-amino-1-methyl-6-phenylimidazo(4,5-b)pyridine] which results in increased abundance of 2-hydroxyamino-1-methyl-6-phenylimidazo(4,5-b)pyridine (PMID 30701287)
- ABCC2 protein affects the susceptibility to [Dextran Sulfate co-treated with 2-amino-1-methyl-6-phenylimidazo(4,5-b)pyridine] (PMID 30701287)
- ABCC2 protein affects the transport of 2-amino-1-methyl-6-phenylimidazo(4,5-b)pyridine (PMID 16611851)
- ABCC3 protein affects the metabolism of 2-amino-1-methyl-6-phenylimidazo(4,5-b)pyridine (PMID 30701287)
- [ABCC3 protein affects the metabolism of 2-amino-1-methyl-6-phenylimidazo(4,5-b)pyridine] which results in increased abundance of 2-hydroxyamino-1-methyl-6-phenylimidazo(4,5-b)pyridine (PMID 30701287)
- ABCC3 protein affects the susceptibility to [Dextran Sulfate co-treated with 2-amino-1-methyl-6-phenylimidazo(4,5-b)pyridine] (PMID 30701287)
- ABCG2 affects the susceptibility to 2-amino-1-methyl-6-phenylimidazo(4,5-b)pyridine (PMID 14559835)
- ABCG2 protein affects the abundance of 2-amino-1-methyl-6-phenylimidazo(4,5-b)pyridine (PMID 21544799)
- ABCG2 protein affects the metabolism of 2-amino-1-methyl-6-phenylimidazo(4,5-b)pyridine (PMID 30701287)
- [ABCG2 protein affects the metabolism of 2-amino-1-methyl-6-phenylimidazo(4,5-b)pyridine] which results in increased abundance of 2-hydroxyamino-1-methyl-6-phenylimidazo(4,5-b)pyridine (PMID 30701287)
- ABCG2 protein affects the susceptibility to [Dextran Sulfate co-treated with 2-amino-1-methyl-6-phenylimidazo(4,5-b)pyridine] (PMID 30701287)
- ABCG2 protein affects the transport of 2-amino-1-methyl-6-phenylimidazo(4,5-b)pyridine (PMID 15722455, 18322075)
- ABCG2 protein results in increased secretion of 2-amino-1-methyl-6-phenylimidazo(4,5-b)pyridine (PMID 23081912)
- ABCG2 results in increased transport of 2-amino-1-methyl-6-phenylimidazo(4,5-b)pyridine (PMID 14559835)
- AHR protein affects the susceptibility to 2-amino-1-methyl-6-phenylimidazo(4,5-b)pyridine (PMID 23208499)
- APC protein affects the susceptibility to 2-amino-1-methyl-6-phenylimidazo(4,5-b)pyridine (PMID 11323404, 9163695)
- [CYP1A2 protein co-treated with 2-amino-1-methyl-6-phenylimidazo(4,5-b)pyridine] results in increased mutagenesis of APRT gene (PMID 2023932)
- [2-amino-1-methyl-6-phenylimidazo(4,5-b)pyridine co-treated with [Dexamethasone co-treated with INS protein co-treated with PRL protein]] results in decreased expression of BAX protein (PMID 11751460)
- [2-amino-1-methyl-6-phenylimidazo(4,5-b)pyridine co-treated with [Dexamethasone co-treated with INS protein co-treated with PRL protein]] results in increased expression of BCL2 protein (PMID 11751460)
- [2-amino-1-methyl-6-phenylimidazo(4,5-b)pyridine co-treated with Dextran Sulfate] results in increased expression of CTNNB1 protein (PMID 15459021)
- [2-amino-1-methyl-6-phenylimidazo(4,5-b)pyridine co-treated with Dextran Sulfate] results in increased mutagenesis of CTNNB1 gene (PMID 15459021)
- CTNNB1 gene mutant form results in increased susceptibility to [2-amino-1-methyl-6-phenylimidazo(4,5-b)pyridine co-treated with Dextran Sulfate] (PMID 27664423)
- CYP1A1 protein results in increased hydroxylation of 2-amino-1-methyl-6-phenylimidazo(4,5-b)pyridine (PMID 17052995)
- [CYP1A1 protein results in increased hydroxylation of 2-amino-1-methyl-6-phenylimidazo(4,5-b)pyridine] which results in increased chemical synthesis of 2-amino-1-methyl-6-(4-hydroxyphenyl)imidazo(4,5-b)pyridine (PMID 17052995)
- [CYP1A1 protein results in increased hydroxylation of 2-amino-1-methyl-6-phenylimidazo(4,5-b)pyridine] which results in increased chemical synthesis of 2-hydroxyamino-1-methyl-6-phenylimidazo(4,5-b)pyridine (PMID 17052995)
- CYP1A2 protein affects the susceptibility to 2-amino-1-methyl-6-phenylimidazo(4,5-b)pyridine (PMID 2023932)
- CYP1A2 protein results in increased hydroxylation of 2-amino-1-methyl-6-phenylimidazo(4,5-b)pyridine (PMID 16167840)
- [CYP1A2 protein results in increased hydroxylation of 2-amino-1-methyl-6-phenylimidazo(4,5-b)pyridine] which results in increased chemical synthesis of 2-amino-1-methyl-6-(4-hydroxyphenyl)imidazo(4,5-b)pyridine (PMID 16167840)
- CYP1A2 protein results in increased metabolism of 2-amino-1-methyl-6-phenylimidazo(4,5-b)pyridine (PMID 17279779)
- [CYP1A2 protein results in increased metabolism of 2-amino-1-methyl-6-phenylimidazo(4,5-b)pyridine] which results in increased abundance of 2-hydroxyamino-1-methyl-6-phenylimidazo(4,5-b)pyridine (PMID 1943715)
- CYP1A2 protein results in increased metabolism of and results in increased activity of 2-amino-1-methyl-6-phenylimidazo(4,5-b)pyridine (PMID 1943715)
- CYP1A2 protein results in increased susceptibility to 2-amino-1-methyl-6-phenylimidazo(4,5-b)pyridine (PMID 1943715)
- 2-amino-1-methyl-6-phenylimidazo(4,5-b)pyridine inhibits the reaction [Tetradecanoylphorbol Acetate results in increased expression of IL2 mRNA] (PMID 16168555)
- 2-amino-1-methyl-6-phenylimidazo(4,5-b)pyridine inhibits the reaction [Tetradecanoylphorbol Acetate results in increased secretion of IL2 protein] (PMID 16168555)
- [2-amino-1-methyl-6-phenylimidazo(4,5-b)pyridine co-treated with [Dexamethasone co-treated with INS protein co-treated with PRL protein]] results in increased activity of STAT5A protein (PMID 11751460)
- [2-amino-1-methyl-6-phenylimidazo(4,5-b)pyridine co-treated with [Dexamethasone co-treated with INS protein co-treated with PRL protein]] results in increased expression of STAT5A protein modified form (PMID 11751460)
- 2-amino-1-methyl-6-phenylimidazo(4,5-b)pyridine inhibits the reaction [lipoteichoic acid results in increased phosphorylation of MAPK1 protein] (PMID 18845389)
- 2-amino-1-methyl-6-phenylimidazo(4,5-b)pyridine inhibits the reaction [lipoteichoic acid results in increased phosphorylation of MAPK3 protein] (PMID 18845389)
- MLH1 protein affects the susceptibility to 2-amino-1-methyl-6-phenylimidazo(4,5-b)pyridine (PMID 16256150)
- MSH2 protein affects the susceptibility to 2-amino-1-methyl-6-phenylimidazo(4,5-b)pyridine (PMID 11593414)
- [2-amino-1-methyl-6-phenylimidazo(4,5-b)pyridine co-treated with Dextran Sulfate] results in increased expression of NOS2 protein (PMID 15459021)
- PIM1 protein affects the susceptibility to 2-amino-1-methyl-6-phenylimidazo(4,5-b)pyridine (PMID 8895492)
- [2-amino-1-methyl-6-phenylimidazo(4,5-b)pyridine co-treated with Dextran Sulfate] results in increased expression of PTGS2 protein (PMID 15459021)
- 2-amino-1-methyl-6-phenylimidazo(4,5-b)pyridine inhibits the reaction [lipoteichoic acid results in increased expression of and results in increased secretion of TNF protein] (PMID 18845389)
- 2-amino-1-methyl-6-phenylimidazo(4,5-b)pyridine inhibits the reaction [lipoteichoic acid results in increased expression of TNF mRNA] (PMID 18845389)
- Dactinomycin promotes the reaction [2-amino-1-methyl-6-phenylimidazo(4,5-b)pyridine inhibits the reaction [lipoteichoic acid results in increased expression of TNF mRNA]] (PMID 18845389)
- Tetradecanoylphorbol Acetate inhibits the reaction [2-amino-1-methyl-6-phenylimidazo(4,5-b)pyridine inhibits the reaction [lipoteichoic acid results in increased expression of and results in increased secretion of TNF protein]] (PMID 18845389)
- XPA protein affects the reaction [2-amino-1-methyl-6-phenylimidazo(4,5-b)pyridine results in increased abundance of 2-amino-1-methyl-6-phenolimidazo(4,5-b)pyridine-DNA adduct] (PMID 10755388)
- XPA protein affects the susceptibility to 2-amino-1-methyl-6-phenylimidazo(4,5-b)pyridine (PMID 10755388, 11285198, 16962818)

Effects on cell and tissue processes:
- ABCB1A protein affects the reaction [[Dextran Sulfate co-treated with 2-amino-1-methyl-6-phenylimidazo(4,5-b)pyridine] results in increased detection of tumor cell], in Colon (PMID 30701287)
- ABCB1B protein affects the reaction [[Dextran Sulfate co-treated with 2-amino-1-methyl-6-phenylimidazo(4,5-b)pyridine] results in increased detection of tumor cell], in Colon (PMID 30701287)
- ABCC2 protein affects the reaction [[Dextran Sulfate co-treated with 2-amino-1-methyl-6-phenylimidazo(4,5-b)pyridine] results in increased detection of tumor cell], in Colon (PMID 30701287)
- ABCC3 protein affects the reaction [[Dextran Sulfate co-treated with 2-amino-1-methyl-6-phenylimidazo(4,5-b)pyridine] results in increased detection of tumor cell], in Colon (PMID 30701287)
- ABCG2 protein affects the reaction [[Dextran Sulfate co-treated with 2-amino-1-methyl-6-phenylimidazo(4,5-b)pyridine] results in increased detection of tumor cell], in Colon (PMID 30701287)
- [Dextran Sulfate co-treated with 2-amino-1-methyl-6-phenylimidazo(4,5-b)pyridine] results in increased detection of tumor cell, in Colon (PMID 30701287)
- 2-amino-1-methyl-6-phenylimidazo(4,5-b)pyridine results in increased DNA modification, in Hepatocytes, Cells, Cultured (PMID 30714215)
- ABCB1A protein affects the reaction [[Dextran Sulfate co-treated with 2-amino-1-methyl-6-phenylimidazo(4,5-b)pyridine] results in increased inflammatory response], in Colon (PMID 30701287)
- ABCB1B protein affects the reaction [[Dextran Sulfate co-treated with 2-amino-1-methyl-6-phenylimidazo(4,5-b)pyridine] results in increased inflammatory response], in Colon (PMID 30701287)
- ABCC2 protein affects the reaction [[Dextran Sulfate co-treated with 2-amino-1-methyl-6-phenylimidazo(4,5-b)pyridine] results in increased inflammatory response], in Colon (PMID 30701287)
- ABCC3 protein affects the reaction [[Dextran Sulfate co-treated with 2-amino-1-methyl-6-phenylimidazo(4,5-b)pyridine] results in increased inflammatory response], in Colon (PMID 30701287)
- ABCG2 protein affects the reaction [[Dextran Sulfate co-treated with 2-amino-1-methyl-6-phenylimidazo(4,5-b)pyridine] results in increased inflammatory response], in Colon (PMID 30701287)
- [Dextran Sulfate co-treated with 2-amino-1-methyl-6-phenylimidazo(4,5-b)pyridine] results in increased inflammatory response, in Colon (PMID 30701287)
- 2-amino-1-methyl-6-phenylimidazo(4,5-b)pyridine results in increased protein oxidation, in CA3 Region, Hippocampal (PMID 32169473)
- 2-amino-1-methyl-6-phenylimidazo(4,5-b)pyridine results in increased protein oxidation, in Dentate Gyrus (PMID 32169473)
- 2-amino-1-methyl-6-phenylimidazo(4,5-b)pyridine results in increased protein oxidation, in Corpus Striatum, Cholinergic Neurons (PMID 32169473)
